Copper (part 12 of 14)
Homo sapiens, Comparative Toxicogenomics Database, MeSH D003300

- [Disulfiram binds to Copper] which results in increased expression of SULF1 protein (PMID 24690739)
- [NSC 689534 binds to Copper] which results in decreased expression of SULF2 mRNA (PMID 20971185)
- [Disulfiram binds to Copper] which results in decreased expression of SUMO2 mRNA (PMID 24690739)
- [Disulfiram binds to Copper] which results in increased expression of SUN1 mRNA (PMID 24690739)
- [Disulfiram binds to Copper] which results in increased expression of SUN2 mRNA (PMID 24690739)
- [NSC 689534 binds to Copper] which results in increased expression of SUN3 mRNA (PMID 20971185)
- [Disulfiram binds to Copper] which results in decreased expression of SUPT4H1 mRNA (PMID 24690739)
- [NSC 689534 binds to Copper] which results in decreased expression of SUSD3 mRNA (PMID 20971185)
- [NSC 689534 binds to Copper] which results in decreased expression of SUV39H2 mRNA (PMID 20971185)
- [Chelating Agents binds to Copper] which results in increased expression of SYK mRNA (PMID 30911355)
- [NSC 689534 binds to Copper] which results in decreased expression of SYNCRIP mRNA (PMID 20971185)
- [NSC 689534 binds to Copper] which results in increased expression of SYNE1 mRNA (PMID 20971185)
- [NSC 689534 binds to Copper] which results in decreased expression of SYNGR1 mRNA (PMID 20971185)
- [Disulfiram binds to Copper] which results in decreased expression of SYNJ1 mRNA (PMID 24690739)
- [NSC 689534 binds to Copper] which results in decreased expression of SYNM mRNA (PMID 20971185)
- [Thiosemicarbazones binds to Copper] which results in increased expression of SYP protein (PMID 20931265)
- [NSC 689534 binds to Copper] which results in increased expression of SYT1 mRNA (PMID 20971185)
- [NSC 689534 binds to Copper] which results in increased expression of SYT7 mRNA (PMID 20971185)
- [Disulfiram binds to Copper] which results in decreased expression of SZRD1 mRNA (PMID 24690739)
- [Chelating Agents binds to Copper] which results in decreased expression of TAB1 mRNA (PMID 30911355)
- [Chelating Agents binds to Copper] which results in increased expression of TAB2 mRNA (PMID 30911355)
- [Chelating Agents binds to Copper] which results in increased expression of TAB3 mRNA (PMID 30911355)
- TAC3 protein binds to and results in decreased uptake of Copper (PMID 23875773)
- [NSC 689534 binds to Copper] which results in decreased expression of TACC3 mRNA (PMID 20971185)
- [Disulfiram binds to Copper] which results in decreased expression of TAF13 mRNA (PMID 24690739)
- [NSC 689534 binds to Copper] which results in increased expression of TAF13 mRNA (PMID 20971185)
- [Disulfiram binds to Copper] which results in decreased expression of TAF7 mRNA (PMID 24690739)
- [NSC 689534 binds to Copper] which results in increased expression of TAGLN mRNA (PMID 20971185)
- [Disulfiram binds to Copper] which results in decreased expression of TAMALIN mRNA (PMID 24690739)
- [NSC 689534 binds to Copper] which results in decreased expression of TAMM41 mRNA (PMID 20971185)
- [Disulfiram binds to Copper] which results in increased expression of TANC1 mRNA (PMID 24690739)
- [NSC 689534 binds to Copper] which results in decreased expression of TANGO6 mRNA (PMID 20971185)
- [Chelating Agents binds to Copper] which results in increased expression of TAOK1 mRNA (PMID 30911355)
- [Chelating Agents binds to Copper] which results in decreased expression of TAOK2 mRNA (PMID 30911355)
- [Disulfiram binds to Copper] which results in decreased expression of TAP2 mRNA (PMID 24690739)
- [Disulfiram binds to Copper] which results in increased expression of TAPBP mRNA (PMID 24690739)
- [NSC 689534 binds to Copper] which results in decreased expression of TASOR2 mRNA (PMID 20971185)
- [NSC 689534 binds to Copper] which results in increased expression of TAX1BP1 mRNA (PMID 20971185)
- [NSC 689534 binds to Copper] which results in decreased expression of TBC1D16 mRNA (PMID 20971185)
- [NSC 689534 binds to Copper] which results in decreased expression of TBC1D24 mRNA (PMID 20971185)
- [NSC 689534 binds to Copper] which results in decreased expression of TBC1D30 mRNA (PMID 20971185)
- [NSC 689534 binds to Copper] which results in decreased expression of TBC1D4 mRNA (PMID 20971185)
- [NSC 689534 binds to Copper] which results in decreased expression of TBL1XR1 mRNA (PMID 20971185)
- [NSC 689534 binds to Copper] which results in increased expression of TBRG1 mRNA (PMID 20971185)
- [NSC 689534 binds to Copper] which results in decreased expression of TBX1 mRNA (PMID 20971185)
- [Disulfiram binds to Copper] which results in increased expression of TCEA2 mRNA (PMID 24690739)
- [NSC 689534 binds to Copper] which results in decreased expression of TCEA3 mRNA (PMID 20971185)
- [NSC 689534 binds to Copper] which results in decreased expression of TCF19 mRNA (PMID 20971185)
- [NSC 689534 binds to Copper] which results in decreased expression of TCF3 mRNA (PMID 20971185)
- [NSC 689534 binds to Copper] which results in decreased expression of TCF4 mRNA (PMID 20971185)
- [Chelating Agents binds to Copper] which results in increased expression of TCF7 mRNA (PMID 30911355)
- [Chelating Agents binds to Copper] which results in decreased expression of TCF7L2 mRNA (PMID 30911355)
- [NSC 689534 binds to Copper] which results in decreased expression of TCN1 mRNA (PMID 20971185)
- [NSC 689534 binds to Copper] which results in decreased expression of TCOF1 mRNA (PMID 20971185)
- [Disulfiram binds to Copper] which results in decreased expression of TCP1 mRNA (PMID 24690739)
- [NSC 689534 binds to Copper] which results in increased expression of TCP11L2 mRNA (PMID 20971185)
- [NSC 689534 binds to Copper] which results in decreased expression of TEAD2 mRNA (PMID 20971185)
- [NSC 689534 binds to Copper] which results in decreased expression of TEAD4 mRNA (PMID 20971185)
- [NSC 689534 binds to Copper] which results in decreased expression of TEDC2 mRNA (PMID 20971185)
- [NSC 689534 binds to Copper] which results in increased expression of TEKT4P2 mRNA (PMID 20971185)
- [NSC 689534 binds to Copper] which results in decreased expression of TENM4 mRNA (PMID 20971185)
- [Disulfiram binds to Copper] which results in decreased expression of TENT5B mRNA (PMID 24690739)
- [NSC 689534 binds to Copper] which results in increased expression of TENT5B mRNA (PMID 20971185)
- [Disulfiram binds to Copper] which results in decreased expression of TENT5C mRNA (PMID 24690739)
- [NSC 689534 binds to Copper] which results in increased expression of TEX19 mRNA (PMID 20971185)
- Polysaccharides affects the reaction [Copper binds to TF protein modified form] (PMID 21792595)
- TF protein binds to Copper (PMID 14534351, 15359738, 23896426)
- [triazacyclononane analog co-treated with Copper] binds to TF protein (PMID 21429825)
- [NSC 689534 binds to Copper] which results in decreased expression of TFB1M mRNA (PMID 20971185)
- [NSC 689534 binds to Copper] which results in decreased expression of TFDP1 mRNA (PMID 20971185)
- [Thiosemicarbazones binds to Copper] which results in increased expression of TFDP1 protein (PMID 20931265)
- [NSC 689534 binds to Copper] which results in increased expression of TFEC mRNA (PMID 20971185)
- [NSC 689534 binds to Copper] which results in increased expression of TFF1 mRNA (PMID 20971185)
- [NSC 689534 binds to Copper] which results in increased expression of TFF2 mRNA (PMID 20971185)
- [Disulfiram binds to Copper] which results in decreased expression of TFIP11 mRNA (PMID 24690739)
- [NSC 689534 binds to Copper] which results in increased expression of TFPI mRNA (PMID 20971185)
- [Chelating Agents binds to Copper] which results in increased expression of TGFA mRNA (PMID 30911355)
- [Chelating Agents binds to Copper] which results in decreased expression of TGFB2 mRNA (PMID 30911355)
- [Chelating Agents binds to Copper] which results in decreased expression of TGFB3 mRNA (PMID 30911355)
- [Chelating Agents binds to Copper] which results in increased expression of TGFBR1 mRNA (PMID 30911355)
- [Chelating Agents binds to Copper] which results in increased expression of TGFBR2 mRNA (PMID 30911355)
- [NSC 689534 binds to Copper] which results in increased expression of TGIF1 mRNA (PMID 20971185)
- [NSC 689534 binds to Copper] which results in decreased expression of TGIF2 mRNA (PMID 20971185)
- [Disulfiram binds to Copper] which results in decreased expression of THAP1 mRNA (PMID 24690739)
- [Chelating Agents binds to Copper] which affects the expression of THBS1 mRNA (PMID 30911355)
- [NSC 689534 binds to Copper] which results in increased expression of THBS1 mRNA (PMID 20971185)
- [Chelating Agents binds to Copper] which results in increased expression of THBS3 mRNA (PMID 30911355)
- [Chelating Agents binds to Copper] which results in decreased expression of THEM4 mRNA (PMID 30911355)
- [Disulfiram binds to Copper] which results in increased expression of THEM6 mRNA (PMID 24690739)
- [NSC 689534 binds to Copper] which results in decreased expression of THEM6 mRNA (PMID 20971185)
- [NSC 689534 binds to Copper] which results in decreased expression of THOP1 mRNA (PMID 20971185)
- [Thiosemicarbazones binds to Copper] which results in decreased expression of THRSP protein (PMID 20931265)
- [NSC 689534 binds to Copper] which results in decreased expression of THYN1 mRNA (PMID 20971185)
- [NSC 689534 binds to Copper] which results in decreased expression of TIA1 mRNA (PMID 20971185)
- [Chelating Agents binds to Copper] which results in increased expression of TICAM1 mRNA (PMID 30911355)
- [Disulfiram binds to Copper] which results in decreased expression of TICAM2 mRNA (PMID 24690739)
- [NSC 689534 binds to Copper] which results in decreased expression of TICRR mRNA (PMID 20971185)
- [NSC 689534 binds to Copper] which results in decreased expression of TIMM13 mRNA (PMID 20971185)
- [NSC 689534 binds to Copper] which results in increased expression of TIMP4 mRNA (PMID 20971185)
- [NSC 689534 binds to Copper] which results in increased expression of TINCR mRNA (PMID 20971185)
- [NSC 689534 binds to Copper] which results in decreased expression of TIPIN mRNA (PMID 20971185)
- [Chelating Agents binds to Copper] which results in increased expression of TIRAP mRNA (PMID 30911355)
- [NSC 689534 binds to Copper] which results in decreased expression of TK1 mRNA (PMID 20971185)
- TKT protein binds to Copper (PMID 15359738)
- [NSC 689534 binds to Copper] which results in increased expression of TLCD2 mRNA (PMID 20971185)
- [Chelating Agents binds to Copper] which results in increased expression of TLR2 mRNA (PMID 30911355)
- [NSC 689534 binds to Copper] which results in decreased expression of TM9SF3 mRNA (PMID 20971185)
- [NSC 689534 binds to Copper] which results in decreased expression of TMC5 mRNA (PMID 20971185)
- [NSC 689534 binds to Copper] which results in decreased expression of TMED4 mRNA (PMID 20971185)
- [NSC 689534 binds to Copper] which results in increased expression of TMEM106B mRNA (PMID 20971185)
- [NSC 689534 binds to Copper] which results in decreased expression of TMEM109 mRNA (PMID 20971185)
- [NSC 689534 binds to Copper] which results in decreased expression of TMEM117 mRNA (PMID 20971185)
- [NSC 689534 binds to Copper] which results in decreased expression of TMEM120B mRNA (PMID 20971185)
- [NSC 689534 binds to Copper] which results in decreased expression of TMEM14A mRNA (PMID 20971185)
- [NSC 689534 binds to Copper] which results in increased expression of TMEM156 mRNA (PMID 20971185)
- [Disulfiram binds to Copper] which results in decreased expression of TMEM167A mRNA (PMID 24690739)
- [NSC 689534 binds to Copper] which results in increased expression of TMEM167A mRNA (PMID 20971185)
- [NSC 689534 binds to Copper] which results in increased expression of TMEM168 mRNA (PMID 20971185)
- [Disulfiram binds to Copper] which results in increased expression of TMEM175 mRNA (PMID 24690739)
- [NSC 689534 binds to Copper] which results in decreased expression of TMEM177 mRNA (PMID 20971185)
- [NSC 689534 binds to Copper] which results in decreased expression of TMEM201 mRNA (PMID 20971185)
- [Disulfiram binds to Copper] which results in decreased expression of TMEM208 mRNA (PMID 24690739)
- [NSC 689534 binds to Copper] which results in decreased expression of TMEM237 mRNA (PMID 20971185)
- [NSC 689534 binds to Copper] which results in decreased expression of TMEM25 mRNA (PMID 20971185)
- [NSC 689534 binds to Copper] which results in decreased expression of TMEM30B mRNA (PMID 20971185)
- [Disulfiram binds to Copper] which results in increased expression of TMEM35B mRNA (PMID 24690739)
- [NSC 689534 binds to Copper] which results in increased expression of TMEM39A mRNA (PMID 20971185)
- [NSC 689534 binds to Copper] which results in increased expression of TMEM40 mRNA (PMID 20971185)
- [Disulfiram binds to Copper] which results in increased expression of TMEM42 mRNA (PMID 24690739)
- [Disulfiram binds to Copper] which results in increased expression of TMEM43 mRNA (PMID 24690739)
- [Disulfiram binds to Copper] which results in increased expression of TMEM44 mRNA (PMID 24690739)
- [NSC 689534 binds to Copper] which results in increased expression of TMEM50B mRNA (PMID 20971185)
- [NSC 689534 binds to Copper] which results in decreased expression of TMEM52 mRNA (PMID 20971185)
- [NSC 689534 binds to Copper] which results in decreased expression of TMEM74 mRNA (PMID 20971185)
- [NSC 689534 binds to Copper] which results in decreased expression of TMEM97 mRNA (PMID 20971185)
- [NSC 689534 binds to Copper] which results in decreased expression of TMPO mRNA (PMID 20971185)
- [NSC 689534 binds to Copper] which results in decreased expression of TMTC4 mRNA (PMID 20971185)
- [Chelating Agents binds to Copper] which affects the expression of TNC mRNA (PMID 30911355)
- [Copper binds to Tobramycin] inhibits the reaction [TNF protein results in increased abundance of Reactive Oxygen Species] (PMID 23072509)
- Copper inhibits the reaction [Lead results in increased expression of and results in increased secretion of TNF protein] (PMID 29028684)
- Copper promotes the reaction [Lipopolysaccharides results in increased secretion of TNF protein] (PMID 2107032)
- Lipopolysaccharides promotes the reaction [Copper results in increased secretion of TNF protein] (PMID 2107032)
- [neocuproine affects the abundance of Copper] inhibits the reaction [TNF protein results in increased expression of VCAM1 mRNA] (PMID 12633744)
- [neocuproine affects the abundance of Copper] inhibits the reaction [TNF protein results in increased expression of VCAM1 protein] (PMID 12633744)
- [Chelating Agents binds to Copper] which affects the expression of TNFAIP3 mRNA (PMID 30911355)
- [NSC 689534 binds to Copper] which results in increased expression of TNFAIP6 mRNA (PMID 20971185)
- [NSC 689534 binds to Copper] which results in decreased expression of TNFAIP8L1 mRNA (PMID 20971185)
- [Chelating Agents binds to Copper] which results in increased expression of TNFRSF10A mRNA (PMID 30911355)
- [Chelating Agents binds to Copper] which results in increased expression of TNFRSF10B mRNA (PMID 30911355)
- [NSC 689534 binds to Copper] which results in increased expression of TNFRSF10B mRNA (PMID 20971185)
- [Chelating Agents binds to Copper] which results in increased expression of TNFRSF10D mRNA (PMID 30911355)
- [Chelating Agents binds to Copper] which results in increased expression of TNFRSF11A mRNA (PMID 30911355)
- [NSC 689534 binds to Copper] which results in decreased expression of TNFRSF18 mRNA (PMID 20971185)
- [Chelating Agents binds to Copper] which affects the expression of TNFRSF1A mRNA (PMID 30911355)
- [Disulfiram binds to Copper] which results in increased expression of TNFRSF6B mRNA (PMID 24690739)
- [Chelating Agents binds to Copper] which results in decreased expression of TNFSF10 mRNA (PMID 30911355)
- [NSC 689534 binds to Copper] which results in increased expression of TNFSF18 mRNA (PMID 20971185)
- [NSC 689534 binds to Copper] which results in increased expression of TNFSF9 mRNA (PMID 20971185)
- [Thiosemicarbazones binds to Copper] which results in increased expression of TNIK protein (PMID 20931265)
- [Disulfiram binds to Copper] which results in increased expression of TNIP1 protein (PMID 24690739)
- [Disulfiram binds to Copper] which results in increased expression of TNIP2 protein (PMID 24690739)
- [Disulfiram binds to Copper] which results in increased expression of TNS3 mRNA (PMID 24690739)
- [NSC 689534 binds to Copper] which results in increased expression of TNXB mRNA (PMID 20971185)
- [NSC 689534 binds to Copper] which results in decreased expression of TOMM40L mRNA (PMID 20971185)
- [Thiosemicarbazones binds to Copper] which results in increased expression of TOP1 protein (PMID 20931265)
- [NSC 689534 binds to Copper] which results in decreased expression of TOP2A mRNA (PMID 20971185)
- [NSC 689534 binds to Copper] which results in decreased expression of TOR3A mRNA (PMID 20971185)
- [2-phenylphenol metabolite co-treated with NAD co-treated with Copper] results in increased mutagenesis of TP53 gene (PMID 10334203)
- bathocuproine inhibits the reaction [[2-phenylphenol metabolite co-treated with NAD co-treated with Copper] results in increased mutagenesis of TP53 gene] (PMID 10334203)
- bathocuproine inhibits the reaction [[phenylhydroquinone co-treated with Copper] results in increased mutagenesis of TP53 gene] (PMID 10334203)
- bathocuproine sulfonate inhibits the reaction [[pyrrolidine dithiocarbamic acid results in increased abundance of Copper] which results in increased oxidation of and results in increased expression of TP53 protein] (PMID 11964141)
- [Chelating Agents binds to Copper] which results in increased expression of TP53 mRNA (PMID 30911355)
- [Chelating Agents binds to Copper] which results in increased expression of TP53 protein (PMID 30911355)
- [Copper binds to Isatin binds to 2-(2-aminoethyl)pyridine] which results in increased expression of TP53 protein (PMID 17327230)
- [Copper binds to Isatin binds to trimethylenediamine] which results in increased expression of TP53 protein (PMID 17327230)
- Copper results in increased expression of and affects the localization of TP53 protein (PMID 16391388)
- [N-hydroxy-4-aminobiphenyl co-treated with Copper] results in increased mutagenesis of TP53 gene (PMID 11275476)
- [phenylhydroquinone co-treated with Copper] results in increased mutagenesis of TP53 gene (PMID 10334203)
- [pyrrolidine dithiocarbamic acid results in increased abundance of Copper] which results in increased oxidation of and results in increased expression of TP53 protein (PMID 11964141)
- [Thiosemicarbazones binds to Copper] which results in decreased activity of TP53 protein (PMID 20931265)
- TP53 protein promotes the reaction [Copper results in increased abundance of Reactive Oxygen Species] (PMID 15880691)
- TP53 protein results in increased susceptibility to Copper (PMID 15880691)
- Tretinoin inhibits the reaction [[Copper binds to Isatin binds to trimethylenediamine] which results in increased expression of TP53 protein] (PMID 17327230)
- [NSC 689534 binds to Copper] which results in increased expression of TPBG mRNA (PMID 20971185)
- [NSC 689534 binds to Copper] which results in decreased expression of TPD52 mRNA (PMID 20971185)
- [Chelating Agents binds to Copper] which results in decreased expression of TPM3 mRNA (PMID 30911355)
- [NSC 689534 binds to Copper] which results in decreased expression of TPM3 mRNA (PMID 20971185)
- [Chelating Agents binds to Copper] which results in decreased expression of TPR mRNA (PMID 30911355)
- [Disulfiram binds to Copper] which results in decreased expression of TPRKB mRNA (PMID 24690739)
- [Disulfiram binds to Copper] which results in decreased expression of TPSAB1 mRNA (PMID 24690739)
- [NSC 689534 binds to Copper] which results in increased expression of TPT1-AS1 mRNA (PMID 20971185)
- [NSC 689534 binds to Copper] which results in decreased expression of TPX2 mRNA (PMID 20971185)
- [Disulfiram binds to Copper] which results in decreased expression of TRA2B mRNA (PMID 24690739)
- [Disulfiram binds to Copper] which results in increased expression of TRABD mRNA (PMID 24690739)
- [Chelating Agents binds to Copper] which results in increased expression of TRADD mRNA (PMID 30911355)
- [Chelating Agents binds to Copper] which results in increased expression of TRAF1 mRNA (PMID 30911355)
- [NSC 689534 binds to Copper] which results in decreased expression of TRAF2 mRNA (PMID 20971185)
- [Chelating Agents binds to Copper] which results in increased expression of TRAF3 mRNA (PMID 30911355)
- [NSC 689534 binds to Copper] which results in decreased expression of TRAF5 mRNA (PMID 20971185)
- [Chelating Agents binds to Copper] which results in increased expression of TRAF6 mRNA (PMID 30911355)
- [Chelating Agents binds to Copper] which results in decreased expression of TRAPPC9 mRNA (PMID 31162603)
- [NSC 689534 binds to Copper] which results in decreased expression of TRERF1 mRNA (PMID 20971185)
- [NSC 689534 binds to Copper] which results in increased expression of TRIB3 mRNA (PMID 20971185)
- [Organoselenium Compounds binds to Copper] which results in increased expression of TRIB3 mRNA (PMID 25167922)
- [NSC 689534 binds to Copper] which results in decreased expression of TRIM14 mRNA (PMID 20971185)
- [NSC 689534 binds to Copper] which results in increased expression of TRIM16 mRNA (PMID 20971185)
- [Chelating Agents binds to Copper] which affects the expression of TRIM25 mRNA (PMID 30911355)
- [NSC 689534 binds to Copper] which results in increased expression of TRIM36 mRNA (PMID 20971185)
- [NSC 689534 binds to Copper] which results in decreased expression of TRIM7 mRNA (PMID 20971185)
- [Chelating Agents binds to Copper] which results in decreased expression of TSC2 mRNA (PMID 30911355)
- [NSC 689534 binds to Copper] which results in increased expression of TSC22D3 mRNA (PMID 20971185)
- [NSC 689534 binds to Copper] which results in decreased expression of TSEN2 mRNA (PMID 20971185)
- [NSC 689534 binds to Copper] which results in decreased expression of TSFM mRNA (PMID 20971185)
- [NSC 689534 binds to Copper] which results in decreased expression of TSHZ1 mRNA (PMID 20971185)
- [NSC 689534 binds to Copper] which results in decreased expression of TSHZ3 mRNA (PMID 20971185)
- [NSC 689534 binds to Copper] which results in increased expression of TSLP mRNA (PMID 20971185)
- [Thiosemicarbazones binds to Copper] which results in increased expression of TSNAX protein (PMID 20931265)
- [NSC 689534 binds to Copper] which results in increased expression of TSPAN31 mRNA (PMID 20971185)
- [NSC 689534 binds to Copper] which results in increased expression of TSPAN7 mRNA (PMID 20971185)
- [Disulfiram binds to Copper] which results in decreased expression of TSPYL2 mRNA (PMID 24690739)
- [NSC 689534 binds to Copper] which results in decreased expression of TSR3 mRNA (PMID 20971185)
- [Disulfiram binds to Copper] which results in increased expression of TTC13 mRNA (PMID 24690739)
- [NSC 689534 binds to Copper] which results in increased expression of TTC17 mRNA (PMID 20971185)
- [Disulfiram binds to Copper] which results in decreased expression of TTF1 mRNA (PMID 24690739)
- [NSC 689534 binds to Copper] which results in decreased expression of TTLL12 mRNA (PMID 20971185)
- [NSC 689534 binds to Copper] which results in increased expression of TTLL3 mRNA (PMID 20971185)
- [NSC 689534 binds to Copper] which results in increased expression of TTLL7 mRNA (PMID 20971185)
- Copper affects the reaction [TTR protein mutant form binds to TTR protein mutant form] (PMID 17630783)
- TTR protein binds to Copper (PMID 23896426)
- [Chelating Agents binds to Copper] which results in increased expression of TUBA1A mRNA (PMID 30911355)
- [Chelating Agents binds to Copper] which results in decreased expression of TUBA1B mRNA (PMID 30911355)
- [NSC 689534 binds to Copper] which results in decreased expression of TUBA1B mRNA (PMID 20971185)
- [Chelating Agents binds to Copper] which results in decreased expression of TUBA1C mRNA (PMID 30911355)
- [Chelating Agents binds to Copper] which results in decreased expression of TUBA4A mRNA (PMID 30911355)
- [Chelating Agents binds to Copper] which results in increased expression of TUBA4A mRNA (PMID 30911355)
- [Disulfiram binds to Copper] which results in decreased expression of TUBA4A mRNA (PMID 24690739)
- TUBB protein binds to Copper (PMID 15359738)
- [Disulfiram binds to Copper] which results in decreased expression of TUBB2A mRNA (PMID 24690739)
- [Disulfiram binds to Copper] which results in decreased expression of TUBB2B mRNA (PMID 24690739)
- [Disulfiram binds to Copper] which results in decreased expression of TUBB3 mRNA (PMID 24690739)
- [Disulfiram binds to Copper] which results in decreased expression of TUBB7P mRNA (PMID 24690739)
- [NSC 689534 binds to Copper] which results in decreased expression of TUBG1 mRNA (PMID 20971185)
- [NSC 689534 binds to Copper] which results in decreased expression of TWF2 mRNA (PMID 20971185)
- [Chelating Agents binds to Copper] which results in increased expression of TWSG1 mRNA (PMID 31162603)
- [NSC 689534 binds to Copper] which results in increased expression of TXNIP mRNA (PMID 20971185)
- [Disulfiram binds to Copper] which results in decreased expression of TXNL1 mRNA (PMID 24690739)
- [NSC 689534 binds to Copper] which results in increased expression of TXNL1 mRNA (PMID 20971185)
- [Chelating Agents binds to Copper] which results in increased expression of TXNRD1 mRNA (PMID 30911355)
- [Organoselenium Compounds binds to Copper] which results in increased expression of TXNRD1 mRNA (PMID 25167922)
- [NSC 689534 binds to Copper] which results in decreased expression of TXNRD3 mRNA (PMID 20971185)
- [NSC 689534 binds to Copper] which results in decreased expression of TYMS mRNA (PMID 20971185)
- [Zinc analog co-treated with Copper analog] inhibits the reaction [Colforsin results in increased expression of TYR mRNA] (PMID 23700242)
- [Zinc analog co-treated with Copper analog] inhibits the reaction [Colforsin results in increased expression of TYRP1 mRNA] (PMID 23700242)
- [NSC 689534 binds to Copper] which results in decreased expression of TYSND1 mRNA (PMID 20971185)
- [NSC 689534 binds to Copper] which results in decreased expression of UBAC1 mRNA (PMID 20971185)
- [Copper co-treated with [arsenic trichloride results in increased abundance of Arsenic]] results in increased expression of UBC mRNA (PMID 35809665)
- [NSC 689534 binds to Copper] which results in decreased expression of UBE2C mRNA (PMID 20971185)
- [Thiosemicarbazones binds to Copper] which results in decreased expression of UBE2I protein (PMID 20931265)
- [NSC 689534 binds to Copper] which results in decreased expression of UBE2T mRNA (PMID 20971185)
- [NSC 689534 binds to Copper] which results in increased expression of UBE2W mRNA (PMID 20971185)
- [Disulfiram binds to Copper] which results in decreased expression of UBFD1 mRNA (PMID 24690739)
- [NSC 689534 binds to Copper] which results in increased expression of UBN2 mRNA (PMID 20971185)
- [NSC 689534 binds to Copper] which results in increased expression of UBR4 mRNA (PMID 20971185)
- [NSC 689534 binds to Copper] which results in decreased expression of UBR7 mRNA (PMID 20971185)
- [NSC 689534 binds to Copper] which results in decreased expression of UBTF mRNA (PMID 20971185)
- [Copper co-treated with [arsenic trichloride results in increased abundance of Arsenic]] results in increased expression of UCHL1 mRNA (PMID 35809665)
- UGDH protein binds to Copper (PMID 15359738)
- [NSC 689534 binds to Copper] which results in decreased expression of UHRF1 mRNA (PMID 20971185)
- [NSC 689534 binds to Copper] which results in increased expression of ULBP2 mRNA (PMID 20971185)
- [Disulfiram binds to Copper] which results in increased expression of ULK1 mRNA (PMID 24690739)
- [NSC 689534 binds to Copper] which results in decreased expression of UMPS mRNA (PMID 20971185)
- [NSC 689534 binds to Copper] which results in decreased expression of UNC5C mRNA (PMID 20971185)
- [NSC 689534 binds to Copper] which results in decreased expression of UNG mRNA (PMID 20971185)
- [NSC 689534 binds to Copper] which results in increased expression of UPP1 mRNA (PMID 20971185)
- [NSC 689534 binds to Copper] which results in increased expression of UQCC1 mRNA (PMID 20971185)
- [Disulfiram binds to Copper] which results in decreased expression of UQCC4 mRNA (PMID 24690739)
- [Disulfiram binds to Copper] which results in decreased expression of UQCRB mRNA (PMID 24690739)
- [NSC 689534 binds to Copper] which results in increased expression of UQCRC2 mRNA (PMID 20971185)
